Pathway figure: Complementary metabolic pathways between the brown planthopper and its yeast-like symbiont
Paper: Genomes of the rice pest brown planthopper and its endosymbionts reveal complex complementary contributions for host adaptation. Jian Xue, et al. Genome Biol. 2014;15(12):521. PMC4269174, Figure 4
Candidate Homo sapiens genes, from OCR of the figure and alias matching: PROA, PROC, TEP1, NHS

Caption: Complementary metabolic pathways between the brown planthopper and its yeast-like symbiont. (A) Interactions of the amino acid biosynthetic pathways of BPH and YLS within the fat body (FB). The green and blue areas represent the BPH fat body and endosymbiont cell, respectively. Essential amino acids are represented by solid pink circles and non-essential amino acids by solid blue circles. YLS genes are represented by grey boxes labeled with Enzyme Commission numbers or enzyme names corresponding to the Kyoto Encyclopedia of Genes and Genomes (KEGG) annotation of the YLS genome. BPH genes are represented by red boxes. (B) Genes involved in nitrogen recycling and ammonia assimilation pathways. (C) Genes involved in the steroid biosynthesis pathway. In (B,C), YLS genes are represented by blue ovals with blue numbers representing Enzyme Commission codes corresponding to the KEGG annotation of the genome. BPH genes are represented by pink ovals with pink numbers. Genes identified in both the YLS and BPH genomes are represented by pink ovals with blue numbers. A nonsense mutation was found in the ERG5 gene (red asterisk).
